Relations of Homo sapiens CEP76 in Comparative Toxicogenomics Database, through Pathway Commons

CEP76 is affected by 2-palmitoylglycerol [PMID 37199045]; Aflatoxin B2 alpha [PMID 30157460]; FR900359 [PMID 37730182]; Lactic Acid [PMID 30851411]; aflatoxin B1 [PMID 19770486, 20106945, 21641981, 22100608, 23630614, 25378103 and 2 more]; all-trans-retinoic acid [PMID 21934132, 33167477]; amphotericin B [PMID 28534445]; benzo[a]pyrene [PMID 32234424]; benzo[a]pyrene diol epoxide I [PMID 26238291]; cisplatin [PMID 27392435]; cobalt dichloride [PMID 19376846]; coumarin [PMID 35688186]; disodium selenite [PMID 18175754]; ethyl methanesulfonate [PMID 23649840]; formaldehyde [PMID 23649840]; leflunomide [PMID 28988120]; methyl methanesulfonate [PMID 23649840]; ozone [PMID 35430440]; paracetamol [PMID 22230336, 33387578]; progesterone [PMID 18070364]; sunitinib [PMID 31533062]; trichostatin A [PMID 28542535]; urethane [PMID 28818685]; valproic acid [PMID 23179753, 25979313, 27188386, 28001369, 29154799].